A KEGG ortholog group

## Reactions catalysed
  L-Proline + 2-Oxoglutarate + Oxygen <=> Hydroxyproline + Succinate + CO2 (R01252)

## Pathways
  Arginine and proline metabolism (map00330)
  Metabolic pathways (map01100)

## Diseases
  Myopia (H02041)

## Functional classification
  Enzymes > 1. Oxidoreductases > 1.14  Acting on paired donors, with incorporation or reduction of molecular oxygen > 1.14.11  With 2-oxoglutarate as one donor, and incorporation of one atom of oxygen into each donor > 1.14.11.2  procollagen-proline 4-dioxygenase

This ortholog is prolyl 4-hydroxylase.
KEGG ortholog K00472
Symbol: P4HA
EC: 1.14.11.2

## Genes in model organisms
  Homo sapiens (human): P4HA3, P4HA1, P4HA2
  Mus musculus (house mouse): P4ha1, P4ha2, P4ha3
  Drosophila melanogaster (fruit fly): CG11828, PH4alphaSG2, CG15539, CG15864, CG18231, CG18749, CG31013, PH4alphaSG1, PH4alphaPV, CG31016, PH4alphaNE3, CG31021, PH4alphaEFB, CG31524, CG32199, CG32201, CG34345, CG4174, CG9698, PH4alphaNE2, PH4alphaMP, PH4alphaNE1
  Caenorhabditis elegans (nematode): phy-2, dpy-18
  Arabidopsis thaliana (thale cress): AT1G20270, P4H5, P4H13, AT-P4H-1, P4H2, AT3G28480, AT3G28490, AT4G25600, AT4G33910, AT4G35810, AT4G35820, AT5G18900, AT5G66060
  Rattus norvegicus (rat): P4ha2, P4ha3, P4ha1
  Danio rerio (zebrafish): p4ha1b, p4ha2, zgc:152670, p4ha1a, p4ha3
  Oryza sativa japonica (Japanese rice): 107277547, 107280232, 4327127, 4331220, 4331736, 4334196, 4334477, 4335530, 4342642, 4348615, 4349012

## Cross-references
  GO: 0004656

## References
  Helaakoski T et al. Molecular cloning of the alpha-subunit of human prolyl 4-hydroxylase: the complete cDNA-derived amino acid sequence and evidence for alternative splicing of RNA transcripts. Proc Natl Acad Sci U S A 86:4392-6 (1989) PMID:2543975
